Curated chemical-gene interactions, Comparative Toxicogenomics Database (part 65 of 110)
Organism: Homo sapiens

- [NOG protein co-treated with entinostat co-treated with the compound co-treated with 4-(5-benzo(1,3)dioxol-5-yl-4-pyridin-2-yl-1H-imidazol-2-yl)benzamide] results in decreased expression of RYR3 mRNA (PMID 27188386)
- [NOG protein co-treated with entinostat co-treated with the compound co-treated with 4-(5-benzo(1,3)dioxol-5-yl-4-pyridin-2-yl-1H-imidazol-2-yl)benzamide] results in decreased expression of S1PR3 mRNA (PMID 27188386)
- [NOG protein co-treated with entinostat co-treated with the compound co-treated with 4-(5-benzo(1,3)dioxol-5-yl-4-pyridin-2-yl-1H-imidazol-2-yl)benzamide] results in decreased expression of SALL3 mRNA (PMID 27188386)
- [NOG protein co-treated with entinostat co-treated with the compound co-treated with 4-(5-benzo(1,3)dioxol-5-yl-4-pyridin-2-yl-1H-imidazol-2-yl)benzamide] results in decreased expression of SATB1 mRNA (PMID 27188386)
- [NOG protein co-treated with entinostat co-treated with the compound co-treated with 4-(5-benzo(1,3)dioxol-5-yl-4-pyridin-2-yl-1H-imidazol-2-yl)benzamide] results in decreased expression of SCAPER mRNA (PMID 27188386)
- [NOG protein co-treated with entinostat co-treated with the compound co-treated with 4-(5-benzo(1,3)dioxol-5-yl-4-pyridin-2-yl-1H-imidazol-2-yl)benzamide] results in decreased expression of SCUBE2 mRNA (PMID 27188386)
- [NOG protein co-treated with entinostat co-treated with the compound co-treated with 4-(5-benzo(1,3)dioxol-5-yl-4-pyridin-2-yl-1H-imidazol-2-yl)benzamide] results in decreased expression of SCUBE3 mRNA (PMID 27188386)
- [NOG protein co-treated with entinostat co-treated with the compound co-treated with 4-(5-benzo(1,3)dioxol-5-yl-4-pyridin-2-yl-1H-imidazol-2-yl)benzamide] results in decreased expression of SDC2 mRNA (PMID 27188386)
- [NOG protein co-treated with entinostat co-treated with the compound co-treated with 4-(5-benzo(1,3)dioxol-5-yl-4-pyridin-2-yl-1H-imidazol-2-yl)benzamide] results in decreased expression of SEC24B-AS1 mRNA (PMID 27188386)
- [NOG protein co-treated with entinostat co-treated with the compound co-treated with 4-(5-benzo(1,3)dioxol-5-yl-4-pyridin-2-yl-1H-imidazol-2-yl)benzamide] results in decreased expression of SEMA5A mRNA (PMID 27188386)
- [NOG protein co-treated with entinostat co-treated with the compound co-treated with 4-(5-benzo(1,3)dioxol-5-yl-4-pyridin-2-yl-1H-imidazol-2-yl)benzamide] results in decreased expression of SENP7 mRNA (PMID 27188386)
- [NOG protein co-treated with entinostat co-treated with the compound co-treated with 4-(5-benzo(1,3)dioxol-5-yl-4-pyridin-2-yl-1H-imidazol-2-yl)benzamide] results in decreased expression of SEPSECS mRNA (PMID 27188386)
- [NOG protein co-treated with entinostat co-treated with the compound co-treated with 4-(5-benzo(1,3)dioxol-5-yl-4-pyridin-2-yl-1H-imidazol-2-yl)benzamide] results in decreased expression of SERP2 mRNA (PMID 27188386)
- [NOG protein co-treated with entinostat co-treated with the compound co-treated with 4-(5-benzo(1,3)dioxol-5-yl-4-pyridin-2-yl-1H-imidazol-2-yl)benzamide] results in decreased expression of SERTAD4 mRNA (PMID 27188386)
- [NOG protein co-treated with entinostat co-treated with the compound co-treated with 4-(5-benzo(1,3)dioxol-5-yl-4-pyridin-2-yl-1H-imidazol-2-yl)benzamide] results in decreased expression of SESTD1 mRNA (PMID 27188386)
- [NOG protein co-treated with entinostat co-treated with the compound co-treated with 4-(5-benzo(1,3)dioxol-5-yl-4-pyridin-2-yl-1H-imidazol-2-yl)benzamide] results in decreased expression of SFRP2 mRNA (PMID 27188386)
- [NOG protein co-treated with entinostat co-treated with the compound co-treated with 4-(5-benzo(1,3)dioxol-5-yl-4-pyridin-2-yl-1H-imidazol-2-yl)benzamide] results in decreased expression of SH3RF1 mRNA (PMID 27188386)
- [NOG protein co-treated with entinostat co-treated with the compound co-treated with 4-(5-benzo(1,3)dioxol-5-yl-4-pyridin-2-yl-1H-imidazol-2-yl)benzamide] results in decreased expression of SHISAL1 mRNA (PMID 27188386)
- [NOG protein co-treated with entinostat co-treated with the compound co-treated with 4-(5-benzo(1,3)dioxol-5-yl-4-pyridin-2-yl-1H-imidazol-2-yl)benzamide] results in decreased expression of SIPA1L1 mRNA (PMID 27188386)
- [NOG protein co-treated with entinostat co-treated with the compound co-treated with 4-(5-benzo(1,3)dioxol-5-yl-4-pyridin-2-yl-1H-imidazol-2-yl)benzamide] results in decreased expression of SIX3 mRNA (PMID 27188386)
- [NOG protein co-treated with entinostat co-treated with the compound co-treated with 4-(5-benzo(1,3)dioxol-5-yl-4-pyridin-2-yl-1H-imidazol-2-yl)benzamide] results in decreased expression of SIX6 mRNA (PMID 27188386)
- [NOG protein co-treated with entinostat co-treated with the compound co-treated with 4-(5-benzo(1,3)dioxol-5-yl-4-pyridin-2-yl-1H-imidazol-2-yl)benzamide] results in decreased expression of SLC16A14 mRNA (PMID 27188386)
- [NOG protein co-treated with entinostat co-treated with the compound co-treated with 4-(5-benzo(1,3)dioxol-5-yl-4-pyridin-2-yl-1H-imidazol-2-yl)benzamide] results in decreased expression of SLC25A37 mRNA (PMID 27188386)
- [NOG protein co-treated with entinostat co-treated with the compound co-treated with 4-(5-benzo(1,3)dioxol-5-yl-4-pyridin-2-yl-1H-imidazol-2-yl)benzamide] results in decreased expression of SLC2A12 mRNA (PMID 27188386)
- [NOG protein co-treated with entinostat co-treated with the compound co-treated with 4-(5-benzo(1,3)dioxol-5-yl-4-pyridin-2-yl-1H-imidazol-2-yl)benzamide] results in decreased expression of SLC35E2A mRNA (PMID 27188386)
- [NOG protein co-treated with entinostat co-treated with the compound co-treated with 4-(5-benzo(1,3)dioxol-5-yl-4-pyridin-2-yl-1H-imidazol-2-yl)benzamide] results in decreased expression of SLC6A8 mRNA (PMID 27188386)
- [NOG protein co-treated with entinostat co-treated with the compound co-treated with 4-(5-benzo(1,3)dioxol-5-yl-4-pyridin-2-yl-1H-imidazol-2-yl)benzamide] results in decreased expression of SLC9B2 mRNA (PMID 27188386)
- [NOG protein co-treated with entinostat co-treated with the compound co-treated with 4-(5-benzo(1,3)dioxol-5-yl-4-pyridin-2-yl-1H-imidazol-2-yl)benzamide] results in decreased expression of SLITRK4 mRNA (PMID 27188386)
- [NOG protein co-treated with entinostat co-treated with the compound co-treated with 4-(5-benzo(1,3)dioxol-5-yl-4-pyridin-2-yl-1H-imidazol-2-yl)benzamide] results in decreased expression of SMAD2 mRNA (PMID 27188386)
- [NOG protein co-treated with entinostat co-treated with the compound co-treated with 4-(5-benzo(1,3)dioxol-5-yl-4-pyridin-2-yl-1H-imidazol-2-yl)benzamide] results in decreased expression of SMAD9 mRNA (PMID 27188386)
- [NOG protein co-treated with entinostat co-treated with the compound co-treated with 4-(5-benzo(1,3)dioxol-5-yl-4-pyridin-2-yl-1H-imidazol-2-yl)benzamide] results in decreased expression of SMIM11 mRNA (PMID 27188386)
- [NOG protein co-treated with entinostat co-treated with the compound co-treated with 4-(5-benzo(1,3)dioxol-5-yl-4-pyridin-2-yl-1H-imidazol-2-yl)benzamide] results in decreased expression of SMIM17 mRNA (PMID 27188386)
- [NOG protein co-treated with entinostat co-treated with the compound co-treated with 4-(5-benzo(1,3)dioxol-5-yl-4-pyridin-2-yl-1H-imidazol-2-yl)benzamide] results in decreased expression of SMOC1 mRNA (PMID 27188386)
- [NOG protein co-treated with entinostat co-treated with the compound co-treated with 4-(5-benzo(1,3)dioxol-5-yl-4-pyridin-2-yl-1H-imidazol-2-yl)benzamide] results in decreased expression of SMPD1 mRNA (PMID 27188386)
- [NOG protein co-treated with entinostat co-treated with the compound co-treated with 4-(5-benzo(1,3)dioxol-5-yl-4-pyridin-2-yl-1H-imidazol-2-yl)benzamide] results in decreased expression of SNAPC3 mRNA (PMID 27188386)
- [NOG protein co-treated with entinostat co-treated with the compound co-treated with 4-(5-benzo(1,3)dioxol-5-yl-4-pyridin-2-yl-1H-imidazol-2-yl)benzamide] results in decreased expression of SNTB2 mRNA (PMID 27188386)
- [NOG protein co-treated with entinostat co-treated with the compound co-treated with 4-(5-benzo(1,3)dioxol-5-yl-4-pyridin-2-yl-1H-imidazol-2-yl)benzamide] results in decreased expression of SOCS3 mRNA (PMID 27188386)
- [NOG protein co-treated with entinostat co-treated with the compound co-treated with 4-(5-benzo(1,3)dioxol-5-yl-4-pyridin-2-yl-1H-imidazol-2-yl)benzamide] results in decreased expression of SORCS1 mRNA (PMID 27188386)
- [NOG protein co-treated with entinostat co-treated with the compound co-treated with 4-(5-benzo(1,3)dioxol-5-yl-4-pyridin-2-yl-1H-imidazol-2-yl)benzamide] results in decreased expression of SORD mRNA (PMID 27188386)
- [NOG protein co-treated with entinostat co-treated with the compound co-treated with 4-(5-benzo(1,3)dioxol-5-yl-4-pyridin-2-yl-1H-imidazol-2-yl)benzamide] results in decreased expression of SOSTDC1 mRNA (PMID 27188386)
- [NOG protein co-treated with entinostat co-treated with the compound co-treated with 4-(5-benzo(1,3)dioxol-5-yl-4-pyridin-2-yl-1H-imidazol-2-yl)benzamide] results in decreased expression of SOX11 mRNA (PMID 27188386)
- [NOG protein co-treated with entinostat co-treated with the compound co-treated with 4-(5-benzo(1,3)dioxol-5-yl-4-pyridin-2-yl-1H-imidazol-2-yl)benzamide] results in decreased expression of SOX2-OT mRNA (PMID 27188386)
- [NOG protein co-treated with entinostat co-treated with the compound co-treated with 4-(5-benzo(1,3)dioxol-5-yl-4-pyridin-2-yl-1H-imidazol-2-yl)benzamide] results in decreased expression of SOX3 mRNA (PMID 27188386)
- [NOG protein co-treated with entinostat co-treated with the compound co-treated with 4-(5-benzo(1,3)dioxol-5-yl-4-pyridin-2-yl-1H-imidazol-2-yl)benzamide] results in decreased expression of SOX4 mRNA (PMID 27188386)
- [NOG protein co-treated with entinostat co-treated with the compound co-treated with 4-(5-benzo(1,3)dioxol-5-yl-4-pyridin-2-yl-1H-imidazol-2-yl)benzamide] results in decreased expression of SOX5 mRNA (PMID 27188386)
- [NOG protein co-treated with entinostat co-treated with the compound co-treated with 4-(5-benzo(1,3)dioxol-5-yl-4-pyridin-2-yl-1H-imidazol-2-yl)benzamide] results in decreased expression of SOX6 mRNA (PMID 27188386)
- [NOG protein co-treated with entinostat co-treated with the compound co-treated with 4-(5-benzo(1,3)dioxol-5-yl-4-pyridin-2-yl-1H-imidazol-2-yl)benzamide] results in decreased expression of SP8 mRNA (PMID 27188386)
- [NOG protein co-treated with entinostat co-treated with the compound co-treated with 4-(5-benzo(1,3)dioxol-5-yl-4-pyridin-2-yl-1H-imidazol-2-yl)benzamide] results in decreased expression of SPAG9 mRNA (PMID 27188386)
- [NOG protein co-treated with entinostat co-treated with the compound co-treated with 4-(5-benzo(1,3)dioxol-5-yl-4-pyridin-2-yl-1H-imidazol-2-yl)benzamide] results in decreased expression of SPON1 mRNA (PMID 27188386)
- [NOG protein co-treated with entinostat co-treated with the compound co-treated with 4-(5-benzo(1,3)dioxol-5-yl-4-pyridin-2-yl-1H-imidazol-2-yl)benzamide] results in decreased expression of SREK1IP1 mRNA (PMID 27188386)
- [NOG protein co-treated with entinostat co-treated with the compound co-treated with 4-(5-benzo(1,3)dioxol-5-yl-4-pyridin-2-yl-1H-imidazol-2-yl)benzamide] results in decreased expression of SSBP2 mRNA (PMID 27188386)
- [NOG protein co-treated with entinostat co-treated with the compound co-treated with 4-(5-benzo(1,3)dioxol-5-yl-4-pyridin-2-yl-1H-imidazol-2-yl)benzamide] results in decreased expression of ST6GAL2 mRNA (PMID 27188386)
- [NOG protein co-treated with entinostat co-treated with the compound co-treated with 4-(5-benzo(1,3)dioxol-5-yl-4-pyridin-2-yl-1H-imidazol-2-yl)benzamide] results in decreased expression of ST6GALNAC5 mRNA (PMID 27188386)
- [NOG protein co-treated with entinostat co-treated with the compound co-treated with 4-(5-benzo(1,3)dioxol-5-yl-4-pyridin-2-yl-1H-imidazol-2-yl)benzamide] results in decreased expression of ST8SIA2 mRNA (PMID 27188386)
- [NOG protein co-treated with entinostat co-treated with the compound co-treated with 4-(5-benzo(1,3)dioxol-5-yl-4-pyridin-2-yl-1H-imidazol-2-yl)benzamide] results in decreased expression of STK32A mRNA (PMID 27188386)
- [NOG protein co-treated with entinostat co-treated with the compound co-treated with 4-(5-benzo(1,3)dioxol-5-yl-4-pyridin-2-yl-1H-imidazol-2-yl)benzamide] results in decreased expression of STOX1 mRNA (PMID 27188386)
- [NOG protein co-treated with entinostat co-treated with the compound co-treated with 4-(5-benzo(1,3)dioxol-5-yl-4-pyridin-2-yl-1H-imidazol-2-yl)benzamide] results in decreased expression of STX17 mRNA (PMID 27188386)
- [NOG protein co-treated with entinostat co-treated with the compound co-treated with 4-(5-benzo(1,3)dioxol-5-yl-4-pyridin-2-yl-1H-imidazol-2-yl)benzamide] results in decreased expression of SULF1 mRNA (PMID 27188386)
- [NOG protein co-treated with entinostat co-treated with the compound co-treated with 4-(5-benzo(1,3)dioxol-5-yl-4-pyridin-2-yl-1H-imidazol-2-yl)benzamide] results in decreased expression of SYT11 mRNA (PMID 27188386)
- [NOG protein co-treated with entinostat co-treated with the compound co-treated with 4-(5-benzo(1,3)dioxol-5-yl-4-pyridin-2-yl-1H-imidazol-2-yl)benzamide] results in decreased expression of SYTL2 mRNA (PMID 27188386)
- [NOG protein co-treated with entinostat co-treated with the compound co-treated with 4-(5-benzo(1,3)dioxol-5-yl-4-pyridin-2-yl-1H-imidazol-2-yl)benzamide] results in decreased expression of TAGLN3 mRNA (PMID 27188386)
- [NOG protein co-treated with entinostat co-treated with the compound co-treated with 4-(5-benzo(1,3)dioxol-5-yl-4-pyridin-2-yl-1H-imidazol-2-yl)benzamide] results in decreased expression of TAGLN mRNA (PMID 27188386)
- [NOG protein co-treated with entinostat co-treated with the compound co-treated with 4-(5-benzo(1,3)dioxol-5-yl-4-pyridin-2-yl-1H-imidazol-2-yl)benzamide] results in decreased expression of TBC1D30 mRNA (PMID 27188386)
- [NOG protein co-treated with entinostat co-treated with the compound co-treated with 4-(5-benzo(1,3)dioxol-5-yl-4-pyridin-2-yl-1H-imidazol-2-yl)benzamide] results in decreased expression of TBC1D9 mRNA (PMID 27188386)
- [NOG protein co-treated with entinostat co-treated with the compound co-treated with 4-(5-benzo(1,3)dioxol-5-yl-4-pyridin-2-yl-1H-imidazol-2-yl)benzamide] results in decreased expression of TCAF1 mRNA (PMID 27188386)
- [NOG protein co-treated with entinostat co-treated with the compound co-treated with 4-(5-benzo(1,3)dioxol-5-yl-4-pyridin-2-yl-1H-imidazol-2-yl)benzamide] results in decreased expression of TCAIM mRNA (PMID 27188386)
- [NOG protein co-treated with entinostat co-treated with the compound co-treated with 4-(5-benzo(1,3)dioxol-5-yl-4-pyridin-2-yl-1H-imidazol-2-yl)benzamide] results in decreased expression of TFDP2 mRNA (PMID 27188386)
- [NOG protein co-treated with entinostat co-treated with the compound co-treated with 4-(5-benzo(1,3)dioxol-5-yl-4-pyridin-2-yl-1H-imidazol-2-yl)benzamide] results in decreased expression of THAP2 mRNA (PMID 27188386)
- [NOG protein co-treated with entinostat co-treated with the compound co-treated with 4-(5-benzo(1,3)dioxol-5-yl-4-pyridin-2-yl-1H-imidazol-2-yl)benzamide] results in decreased expression of TLE4 mRNA (PMID 27188386)
- [NOG protein co-treated with entinostat co-treated with the compound co-treated with 4-(5-benzo(1,3)dioxol-5-yl-4-pyridin-2-yl-1H-imidazol-2-yl)benzamide] results in decreased expression of TMED4 mRNA (PMID 27188386)
- [NOG protein co-treated with entinostat co-treated with the compound co-treated with 4-(5-benzo(1,3)dioxol-5-yl-4-pyridin-2-yl-1H-imidazol-2-yl)benzamide] results in decreased expression of TMEM106C mRNA (PMID 27188386)
- [NOG protein co-treated with entinostat co-treated with the compound co-treated with 4-(5-benzo(1,3)dioxol-5-yl-4-pyridin-2-yl-1H-imidazol-2-yl)benzamide] results in decreased expression of TMEM161B-DT mRNA (PMID 27188386)
- [NOG protein co-treated with entinostat co-treated with the compound co-treated with 4-(5-benzo(1,3)dioxol-5-yl-4-pyridin-2-yl-1H-imidazol-2-yl)benzamide] results in decreased expression of TMEM169 mRNA (PMID 27188386)
- [NOG protein co-treated with entinostat co-treated with the compound co-treated with 4-(5-benzo(1,3)dioxol-5-yl-4-pyridin-2-yl-1H-imidazol-2-yl)benzamide] results in decreased expression of TMEM170B mRNA (PMID 27188386)
- [NOG protein co-treated with entinostat co-treated with the compound co-treated with 4-(5-benzo(1,3)dioxol-5-yl-4-pyridin-2-yl-1H-imidazol-2-yl)benzamide] results in decreased expression of TMEM178A mRNA (PMID 27188386)
- [NOG protein co-treated with entinostat co-treated with the compound co-treated with 4-(5-benzo(1,3)dioxol-5-yl-4-pyridin-2-yl-1H-imidazol-2-yl)benzamide] results in decreased expression of TMEM182 mRNA (PMID 27188386)
- [NOG protein co-treated with entinostat co-treated with the compound co-treated with 4-(5-benzo(1,3)dioxol-5-yl-4-pyridin-2-yl-1H-imidazol-2-yl)benzamide] results in decreased expression of TMEM231 mRNA (PMID 27188386)
- [NOG protein co-treated with entinostat co-treated with the compound co-treated with 4-(5-benzo(1,3)dioxol-5-yl-4-pyridin-2-yl-1H-imidazol-2-yl)benzamide] results in decreased expression of TMEM74 mRNA (PMID 27188386)
- [NOG protein co-treated with entinostat co-treated with the compound co-treated with 4-(5-benzo(1,3)dioxol-5-yl-4-pyridin-2-yl-1H-imidazol-2-yl)benzamide] results in decreased expression of TMEM88 mRNA (PMID 27188386)
- [NOG protein co-treated with entinostat co-treated with the compound co-treated with 4-(5-benzo(1,3)dioxol-5-yl-4-pyridin-2-yl-1H-imidazol-2-yl)benzamide] results in decreased expression of TMEM8B mRNA (PMID 27188386)
- [NOG protein co-treated with entinostat co-treated with the compound co-treated with 4-(5-benzo(1,3)dioxol-5-yl-4-pyridin-2-yl-1H-imidazol-2-yl)benzamide] results in decreased expression of TMSB15A mRNA (PMID 27188386)
- [NOG protein co-treated with entinostat co-treated with the compound co-treated with 4-(5-benzo(1,3)dioxol-5-yl-4-pyridin-2-yl-1H-imidazol-2-yl)benzamide] results in decreased expression of TMTC1 mRNA (PMID 27188386)
- [NOG protein co-treated with entinostat co-treated with the compound co-treated with 4-(5-benzo(1,3)dioxol-5-yl-4-pyridin-2-yl-1H-imidazol-2-yl)benzamide] results in decreased expression of TMTC2 mRNA (PMID 27188386)
- [NOG protein co-treated with entinostat co-treated with the compound co-treated with 4-(5-benzo(1,3)dioxol-5-yl-4-pyridin-2-yl-1H-imidazol-2-yl)benzamide] results in decreased expression of TMTC4 mRNA (PMID 27188386)
- [NOG protein co-treated with entinostat co-treated with the compound co-treated with 4-(5-benzo(1,3)dioxol-5-yl-4-pyridin-2-yl-1H-imidazol-2-yl)benzamide] results in decreased expression of TMX3 mRNA (PMID 27188386)
- [NOG protein co-treated with entinostat co-treated with the compound co-treated with 4-(5-benzo(1,3)dioxol-5-yl-4-pyridin-2-yl-1H-imidazol-2-yl)benzamide] results in decreased expression of TNC mRNA (PMID 27188386)
- [NOG protein co-treated with entinostat co-treated with the compound co-treated with 4-(5-benzo(1,3)dioxol-5-yl-4-pyridin-2-yl-1H-imidazol-2-yl)benzamide] results in decreased expression of TOX3 mRNA (PMID 27188386)
- [NOG protein co-treated with entinostat co-treated with the compound co-treated with 4-(5-benzo(1,3)dioxol-5-yl-4-pyridin-2-yl-1H-imidazol-2-yl)benzamide] results in decreased expression of TPBG mRNA (PMID 27188386)
- [NOG protein co-treated with entinostat co-treated with the compound co-treated with 4-(5-benzo(1,3)dioxol-5-yl-4-pyridin-2-yl-1H-imidazol-2-yl)benzamide] results in decreased expression of TPCN2 mRNA (PMID 27188386)
- [NOG protein co-treated with entinostat co-treated with the compound co-treated with 4-(5-benzo(1,3)dioxol-5-yl-4-pyridin-2-yl-1H-imidazol-2-yl)benzamide] results in decreased expression of TPM1 mRNA (PMID 27188386)
- [NOG protein co-treated with entinostat co-treated with the compound co-treated with 4-(5-benzo(1,3)dioxol-5-yl-4-pyridin-2-yl-1H-imidazol-2-yl)benzamide] results in decreased expression of TPM2 mRNA (PMID 27188386)
- [NOG protein co-treated with entinostat co-treated with the compound co-treated with 4-(5-benzo(1,3)dioxol-5-yl-4-pyridin-2-yl-1H-imidazol-2-yl)benzamide] results in decreased expression of TPT1-AS1 mRNA (PMID 27188386)
- [NOG protein co-treated with entinostat co-treated with the compound co-treated with 4-(5-benzo(1,3)dioxol-5-yl-4-pyridin-2-yl-1H-imidazol-2-yl)benzamide] results in decreased expression of TRIB2 mRNA (PMID 27188386)
- [NOG protein co-treated with entinostat co-treated with the compound co-treated with 4-(5-benzo(1,3)dioxol-5-yl-4-pyridin-2-yl-1H-imidazol-2-yl)benzamide] results in decreased expression of TRIM52-AS1 mRNA (PMID 27188386)
- [NOG protein co-treated with entinostat co-treated with the compound co-treated with 4-(5-benzo(1,3)dioxol-5-yl-4-pyridin-2-yl-1H-imidazol-2-yl)benzamide] results in decreased expression of TRPM3 mRNA (PMID 27188386)
- [NOG protein co-treated with entinostat co-treated with the compound co-treated with 4-(5-benzo(1,3)dioxol-5-yl-4-pyridin-2-yl-1H-imidazol-2-yl)benzamide] results in decreased expression of TSHZ2 mRNA (PMID 27188386)
- [NOG protein co-treated with entinostat co-treated with the compound co-treated with 4-(5-benzo(1,3)dioxol-5-yl-4-pyridin-2-yl-1H-imidazol-2-yl)benzamide] results in decreased expression of TSPOAP1-AS1 mRNA (PMID 27188386)
- [NOG protein co-treated with entinostat co-treated with the compound co-treated with 4-(5-benzo(1,3)dioxol-5-yl-4-pyridin-2-yl-1H-imidazol-2-yl)benzamide] results in decreased expression of TXNIP mRNA (PMID 27188386)
- [NOG protein co-treated with entinostat co-treated with the compound co-treated with 4-(5-benzo(1,3)dioxol-5-yl-4-pyridin-2-yl-1H-imidazol-2-yl)benzamide] results in decreased expression of UACA mRNA (PMID 27188386)
- [NOG protein co-treated with entinostat co-treated with the compound co-treated with 4-(5-benzo(1,3)dioxol-5-yl-4-pyridin-2-yl-1H-imidazol-2-yl)benzamide] results in decreased expression of UBE2J1 mRNA (PMID 27188386)
- [NOG protein co-treated with entinostat co-treated with the compound co-treated with 4-(5-benzo(1,3)dioxol-5-yl-4-pyridin-2-yl-1H-imidazol-2-yl)benzamide] results in decreased expression of USP47 mRNA (PMID 27188386)
- [NOG protein co-treated with entinostat co-treated with the compound co-treated with 4-(5-benzo(1,3)dioxol-5-yl-4-pyridin-2-yl-1H-imidazol-2-yl)benzamide] results in decreased expression of VAPA mRNA (PMID 27188386)
- [NOG protein co-treated with entinostat co-treated with the compound co-treated with 4-(5-benzo(1,3)dioxol-5-yl-4-pyridin-2-yl-1H-imidazol-2-yl)benzamide] results in decreased expression of VASH1 mRNA (PMID 27188386)
- [NOG protein co-treated with entinostat co-treated with the compound co-treated with 4-(5-benzo(1,3)dioxol-5-yl-4-pyridin-2-yl-1H-imidazol-2-yl)benzamide] results in decreased expression of VCAM1 mRNA (PMID 27188386)
- [NOG protein co-treated with entinostat co-treated with the compound co-treated with 4-(5-benzo(1,3)dioxol-5-yl-4-pyridin-2-yl-1H-imidazol-2-yl)benzamide] results in decreased expression of WDFY3-AS2 mRNA (PMID 27188386)
- [NOG protein co-treated with entinostat co-treated with the compound co-treated with 4-(5-benzo(1,3)dioxol-5-yl-4-pyridin-2-yl-1H-imidazol-2-yl)benzamide] results in decreased expression of WDR27 mRNA (PMID 27188386)
- [NOG protein co-treated with entinostat co-treated with the compound co-treated with 4-(5-benzo(1,3)dioxol-5-yl-4-pyridin-2-yl-1H-imidazol-2-yl)benzamide] results in decreased expression of WNT5B mRNA (PMID 27188386)
- [NOG protein co-treated with entinostat co-treated with the compound co-treated with 4-(5-benzo(1,3)dioxol-5-yl-4-pyridin-2-yl-1H-imidazol-2-yl)benzamide] results in decreased expression of YPEL1 mRNA (PMID 27188386)
- [NOG protein co-treated with entinostat co-treated with the compound co-treated with 4-(5-benzo(1,3)dioxol-5-yl-4-pyridin-2-yl-1H-imidazol-2-yl)benzamide] results in decreased expression of YPEL2 mRNA (PMID 27188386)
- [NOG protein co-treated with entinostat co-treated with the compound co-treated with 4-(5-benzo(1,3)dioxol-5-yl-4-pyridin-2-yl-1H-imidazol-2-yl)benzamide] results in decreased expression of ZBTB10 mRNA (PMID 27188386)
- [NOG protein co-treated with entinostat co-treated with the compound co-treated with 4-(5-benzo(1,3)dioxol-5-yl-4-pyridin-2-yl-1H-imidazol-2-yl)benzamide] results in decreased expression of ZBTB16 mRNA (PMID 27188386)
- [NOG protein co-treated with entinostat co-treated with the compound co-treated with 4-(5-benzo(1,3)dioxol-5-yl-4-pyridin-2-yl-1H-imidazol-2-yl)benzamide] results in decreased expression of ZBTB20 mRNA (PMID 27188386)
- [NOG protein co-treated with entinostat co-treated with the compound co-treated with 4-(5-benzo(1,3)dioxol-5-yl-4-pyridin-2-yl-1H-imidazol-2-yl)benzamide] results in decreased expression of ZBTB26 mRNA (PMID 27188386)
- [NOG protein co-treated with entinostat co-treated with the compound co-treated with 4-(5-benzo(1,3)dioxol-5-yl-4-pyridin-2-yl-1H-imidazol-2-yl)benzamide] results in decreased expression of ZC3H12B mRNA (PMID 27188386)
- [NOG protein co-treated with entinostat co-treated with the compound co-treated with 4-(5-benzo(1,3)dioxol-5-yl-4-pyridin-2-yl-1H-imidazol-2-yl)benzamide] results in decreased expression of ZC3H12C mRNA (PMID 27188386)
- [NOG protein co-treated with entinostat co-treated with the compound co-treated with 4-(5-benzo(1,3)dioxol-5-yl-4-pyridin-2-yl-1H-imidazol-2-yl)benzamide] results in decreased expression of ZC3H6 mRNA (PMID 27188386)
- [NOG protein co-treated with entinostat co-treated with the compound co-treated with 4-(5-benzo(1,3)dioxol-5-yl-4-pyridin-2-yl-1H-imidazol-2-yl)benzamide] results in decreased expression of ZCCHC18 mRNA (PMID 27188386)
- [NOG protein co-treated with entinostat co-treated with the compound co-treated with 4-(5-benzo(1,3)dioxol-5-yl-4-pyridin-2-yl-1H-imidazol-2-yl)benzamide] results in decreased expression of ZDHHC21 mRNA (PMID 27188386)
- [NOG protein co-treated with entinostat co-treated with the compound co-treated with 4-(5-benzo(1,3)dioxol-5-yl-4-pyridin-2-yl-1H-imidazol-2-yl)benzamide] results in decreased expression of ZEB1 mRNA (PMID 27188386)
- [NOG protein co-treated with entinostat co-treated with the compound co-treated with 4-(5-benzo(1,3)dioxol-5-yl-4-pyridin-2-yl-1H-imidazol-2-yl)benzamide] results in decreased expression of ZFHX3 mRNA (PMID 27188386)
- [NOG protein co-treated with entinostat co-treated with the compound co-treated with 4-(5-benzo(1,3)dioxol-5-yl-4-pyridin-2-yl-1H-imidazol-2-yl)benzamide] results in decreased expression of ZFP14 mRNA (PMID 27188386)
- [NOG protein co-treated with entinostat co-treated with the compound co-treated with 4-(5-benzo(1,3)dioxol-5-yl-4-pyridin-2-yl-1H-imidazol-2-yl)benzamide] results in decreased expression of ZFP2 mRNA (PMID 27188386)
- [NOG protein co-treated with entinostat co-treated with the compound co-treated with 4-(5-benzo(1,3)dioxol-5-yl-4-pyridin-2-yl-1H-imidazol-2-yl)benzamide] results in decreased expression of ZFYVE16 mRNA (PMID 27188386)
- [NOG protein co-treated with entinostat co-treated with the compound co-treated with 4-(5-benzo(1,3)dioxol-5-yl-4-pyridin-2-yl-1H-imidazol-2-yl)benzamide] results in decreased expression of ZHX1 mRNA (PMID 27188386)
- [NOG protein co-treated with entinostat co-treated with the compound co-treated with 4-(5-benzo(1,3)dioxol-5-yl-4-pyridin-2-yl-1H-imidazol-2-yl)benzamide] results in decreased expression of ZIC1 mRNA (PMID 27188386)
- [NOG protein co-treated with entinostat co-treated with the compound co-treated with 4-(5-benzo(1,3)dioxol-5-yl-4-pyridin-2-yl-1H-imidazol-2-yl)benzamide] results in decreased expression of ZNF148 mRNA (PMID 27188386)
- [NOG protein co-treated with entinostat co-treated with the compound co-treated with 4-(5-benzo(1,3)dioxol-5-yl-4-pyridin-2-yl-1H-imidazol-2-yl)benzamide] results in decreased expression of ZNF197 mRNA (PMID 27188386)
- [NOG protein co-treated with entinostat co-treated with the compound co-treated with 4-(5-benzo(1,3)dioxol-5-yl-4-pyridin-2-yl-1H-imidazol-2-yl)benzamide] results in decreased expression of ZNF226 mRNA (PMID 27188386)
- [NOG protein co-treated with entinostat co-treated with the compound co-treated with 4-(5-benzo(1,3)dioxol-5-yl-4-pyridin-2-yl-1H-imidazol-2-yl)benzamide] results in decreased expression of ZNF280A mRNA (PMID 27188386)
- [NOG protein co-treated with entinostat co-treated with the compound co-treated with 4-(5-benzo(1,3)dioxol-5-yl-4-pyridin-2-yl-1H-imidazol-2-yl)benzamide] results in decreased expression of ZNF286A mRNA (PMID 27188386)
- [NOG protein co-treated with entinostat co-treated with the compound co-treated with 4-(5-benzo(1,3)dioxol-5-yl-4-pyridin-2-yl-1H-imidazol-2-yl)benzamide] results in decreased expression of ZNF287 mRNA (PMID 27188386)
- [NOG protein co-treated with entinostat co-treated with the compound co-treated with 4-(5-benzo(1,3)dioxol-5-yl-4-pyridin-2-yl-1H-imidazol-2-yl)benzamide] results in decreased expression of ZNF37BP mRNA (PMID 27188386)
- [NOG protein co-treated with entinostat co-treated with the compound co-treated with 4-(5-benzo(1,3)dioxol-5-yl-4-pyridin-2-yl-1H-imidazol-2-yl)benzamide] results in decreased expression of ZNF385B mRNA (PMID 27188386)
- [NOG protein co-treated with entinostat co-treated with the compound co-treated with 4-(5-benzo(1,3)dioxol-5-yl-4-pyridin-2-yl-1H-imidazol-2-yl)benzamide] results in decreased expression of ZNF385D mRNA (PMID 27188386)
- [NOG protein co-treated with entinostat co-treated with the compound co-treated with 4-(5-benzo(1,3)dioxol-5-yl-4-pyridin-2-yl-1H-imidazol-2-yl)benzamide] results in decreased expression of ZNF436-AS1 mRNA (PMID 27188386)
- [NOG protein co-treated with entinostat co-treated with the compound co-treated with 4-(5-benzo(1,3)dioxol-5-yl-4-pyridin-2-yl-1H-imidazol-2-yl)benzamide] results in decreased expression of ZNF436 mRNA (PMID 27188386)

Compound: dorsomorphin (MeSH C516138)
